PX-866
Mus musculus, Comparative Toxicogenomics Database, MeSH C496788

PX-866 results in decreased phosphorylation of protein:
- Akt1 (PMID 25805502)

PX-866 results in decreased expression of protein:
- Sort1 (PMID 25805502)

Interactions in context:
- [PX-866 co-treated with SORT1 protein] results in decreased expression of CD36 mRNA (PMID 25805502)
- [PX-866 co-treated with SORT1 protein] results in decreased expression of CYP7A1 mRNA (PMID 25805502)
- PX-866 promotes the reaction [SORT1 protein results in decreased expression of FASN mRNA] (PMID 25805502)
- PX-866 promotes the reaction [SORT1 protein results in decreased expression of MTTP mRNA] (PMID 25805502)
- PX-866 promotes the reaction [SORT1 protein results in decreased expression of SCD1 mRNA] (PMID 25805502)
- SORT1 protein inhibits the reaction [PX-866 results in increased abundance of Triglycerides] (PMID 25805502)
